Pathway figure: In the case of the copper-mediated process for the above mentioned cross-coupling (), a working mechanistic hypothesis is illustrated in
Paper: Enantiospecific Total Synthesis of the Important Biogenetic Intermediates Along the Ajmaline Pathway, (+)-Polyneuridine and (+)-Polyneuridine Aldehyde, as well as 16-Epi-Vellosimine and Macusine A. Wenyuan Yin, et al. J Org Chem. ;75(10):3339-3349. PMC3188852, F7

Caption: In the case of the copper-mediated process for the above mentioned cross-coupling (), a working mechanistic hypothesis is illustrated in . It is believed that 1,2-cis-cyclohexanediol ligated with CuI and solvent in a tetrahedral fashion. The deiodination of the iodide ligand by a base and a subsequent oxidative addition to vinyl iodide 24 with copper may lead to Cu(III) with a negative charge on the overall complex. Enolate generation and subsequent ligand displacement by the enolate would furnish the square planar complex (). It is believed that the final step involved reductive elimination to provide the desired ketone 25 in the usual fashion. It is important to point out that neither 1,2-trans-cyclohexanediol (See ) nor ethylene glycol worked as well as the 1,2-cis-cyclohexanediol in this procedure.
